Pathway figure: Neutrophil extracellular traps in cancer progression, metastasis and therapy
Paper: The role of neutrophil extracellular traps in cancer progression, metastasis and therapy. Yue Chen, et al. Exp Hematol Oncol. 2022;11:99. PMC9667637, F3
Candidate Homo sapiens genes, from OCR of the figure and alias matching: CXCR1, TLR4, TLR9, MPO

Caption: NETs as potential therapeutic targets. Inhibition of NETs formation via targeting crucial players, such as NE, MPO, or PAD4 in the formation pathway. Another way to inhibit NETs is by blocking CXCR1/2 and IL-8, key mediators of neutrophil chemotactic recruitment. Blockage of NETs-cancer cells interaction via targeting the TLR4/9 and CCDC25 can prevent the effect of NETs on cancer cells. As the core component of NETs, DNA can cause targeted destruction using DNAse. In addition, N2 neutrophils (pro-tumorigenic) can be converted to N1 neutrophils (anti-tumorigenic) by TGF-β inhibitors. Therapeutics used to target NETs may be a potential beneficial approach in combination with immunotherapy.
